ARHGEF25: pathway-derived functional interactions
Reactome functional interaction network. Organism: Homo sapiens.

ARHGEF25 acts on [activation, catalysis] RHOA.
ARHGEF25 acts on [activation] CDC42, RAC1.
ARHGEF25 acts on [catalysis] RHOB, RHOC.
ARHGEF25 is functionally linked, without direction, to [same complex, shared input] GNA11, GNA14, GNA15, GNAQ.